naphthazarin
Homo sapiens, Comparative Toxicogenomics Database, MeSH C005503

Naphthazarin results in decreased activity of protein:
- DHODH (PMID 10658902)
